cellulose degradation I (cellulosome) (MetaCyc pathway; reactions matched in BKMS-react)

- no enzyme assigned: cellulose = cellotetraose
   note: This unbalanced reaction is used for a display in a Glycan Builder-based pathway.; natural substrates
   ids: MetaCyc RXN-14887
- lactase (EC 3.2.1.108) [Homo sapiens LCT]; beta-glucosidase (EC 3.2.1.21) [Homo sapiens GBA3; Escherichia coli K-12 bglX; Arabidopsis thaliana BGLU1, BGLU2, BGLU3, BGLU4, BGLU5, BGLU6, BGLU7, BGLU8, BGLU9, BGLU10, BGLU11, BGLU12]; cellulase (EC 3.2.1.4) [Escherichia coli K-12 bcsZ; Arabidopsis thaliana At1g75680, At2g32990, At2g44540, At2g44550, At2g44560, At2g44570, At3g43860, At4g02290, At4g09740, At4g11050, CEL2, At4g23560; Bacillus subtilis subsp. subtilis str. 168 eglS]; no enzyme assigned; glucan 1,4-beta-glucosidase (EC 3.2.1.74); Thermococcus kodakaraensis beta-glycosidase (EC 3.2.1.B35): cellotetraose + 3 H2O = 4 beta-D-glucose
   note: natural substrates
   ids: MetaCyc RXN-14888; BRENDA BS189645,BS370058
Gene names in square brackets are Swiss-Prot proteins with that EC number.